Complex: Elongator complex (ELP1, ELP2, ELP3, ELP4, ELP5, ELP6)
Organism: Homo sapiens
Source: CORUM
Cell line: HEK-293 cells
Purification: coimmunoprecipitation
Reference: PMID 22854966
Synonyms: ELP1-ELP2-ELP3-ELP4-ELP5-ELP6 complex
Functions: regulation of transcription by RNA polymerase II
Disease: OMIM:117100 Centrotemporal epilepsy (PMID:19172991).

Subunits (6):
- ELP6 (elongator acetyltransferase complex subunit 6): Elongator complex protein 6
- ELP2 (elongator acetyltransferase complex subunit 2): Elongator complex protein 2
- ELP3 (elongator acetyltransferase complex subunit 3): Elongator complex protein 3
- ELP1 (elongator acetyltransferase complex subunit 1): Elongator complex protein 1
- ELP5 (elongator acetyltransferase complex subunit 5): Elongator complex protein 5
- ELP4 (elongator acetyltransferase complex subunit 4): Elongator complex protein 4
